Organism: Rattus norvegicus
Source: PhosphoSitePlus regulatory sites

Modified sites with a known effect (15):
- S15 phosphorylation: HGSRSTSsLPPEPME | function: activity, inhibited | PMID 16917065
- Y128 phosphorylation: YWGIDEIyLESCCQA | domain BTB_2 | function: activity, induced; molecular association, regulation; intracellular localization | process: apoptosis, induced; signaling pathway regulation | protein binding: CAMK2A (induced); STX1B (induced); PTPRE (induced) | PMID 12615930; 22106938; 23918396
- S444 phosphorylation: ERAKRNGsIVSMNMK | function: activity, induced | PMID 22006306
- S457 phosphorylation: MKDAFARsIEMMDIV | function: activity, inhibited | PMID 16917065
- K474 sumoylation: KNGESIAkKDKVQDN | domain Kv2channel | function: activity, induced | PMID 21518833
- S484 phosphorylation: KVQDNHLsPNKWKWT | domain Kv2channel | function: activity, inhibited | PMID 16917065
- S541 phosphorylation: SKMAKTQsQPILNTK | domain Kv2channel | function: activity, inhibited | PMID 16917065
- S567 phosphorylation: LEMSSMPsPVAPLPA | domain Kv2channel | function: activity, inhibited | PMID 16917065
- S607 phosphorylation: EATRFSHsPLASLSS | domain Kv2channel | function: intracellular localization; activity, inhibited | process: neural plasticity | note: regulates clustering/ regulating Kv2.1 channels;  regulating neuronal function | PMID 16917065; 21712386
- Y690 phosphorylation: LLPSLGLyHDPLRNR | function: intracellular localization | note: regulates intracellular trafficking of Kv2.1 | PMID 22106938
- S719 phosphorylation: LLDKPVLsPESSIYT | function: activity, inhibited | PMID 16917065
- S771 phosphorylation: QLLYSVDsSPPKSLH | function: activity, inhibited | PMID 16917065
- S799 phosphorylation: EKNHFESsPLPTSPK | function: activity, induced; intracellular localization | process: apoptosis, induced | PMID 23223293
- S804 phosphorylation: ESSPLPTsPKFLRPN | function: activity, induced; molecular association, regulation; intracellular localization | process: apoptosis, induced; signaling pathway regulation | protein binding: CAMK2A (induced); STX1B (induced) | PMID 17360683; 23918396
- Y814 phosphorylation: FLRPNCVySSEGLTG | function: intracellular localization | note: regulates intracellular trafficking of Kv2.1 | PMID 22106938

Protein: Kcnb1 (potassium voltage-gated channel subfamily B member 1)
Protein type: Channel, cation; Channel, ligand-gated; Channel, potassium; Membrane protein, integral; Membrane protein, multi-pass
UniProt: P15387
